One subsystem of Nogales2020 - Genome-scale metabolic network of Pseudomonas putida (iJN1462) (BioModels BIOMD0000001093), a genome-scale metabolic model of Pseudomonas putida: 4 reactions and 4 genes.
The model assigns no subsystems; reactions are grouped by the KEGG pathway of their KEGG reaction, so a group may be only a fragment of its pathway.

1. Fatty-acid-CoA thioesterase (hexadecanoate), EC 3.1.2.22, 3.1.2.2
   H2O + Palmitoyl-CoA (n-C16:0CoA) → Coenzyme A + H+ + Hexadecanoate (n-C16:0)  (cytosol)
   Genes: estP or tesB

2. Fatty-acid-CoA thioesterase (octadecanoate), EC 3.1.2.2
   H2O + Stearoyl-CoA (n-C18:0CoA) → Coenzyme A + H+ + Octadecanoate (n-C18:0)  (cytosol)
   Genes: tesB

3. Linoleoyl-CoA hydrolase (18:2(9Z,12Z)), EC 3.1.2.2
   H2O + Linoleic coenzyme A → Coenzyme A + H+ + Linoleic acid (all cis C18:2) n-6  (cytosol)
   Genes: tesB

4. 3-hydroxyacyl-[acyl-carrier-protein] dehydratase (n-C18:0), EC 4.2.1.61, 4.2.1.-, 2.3.1.-
   (R)-3-Hydroxyoctadecanoyl-[acyl-carrier protein] → H2O + Trans-octadec-2-enoyl-[acyl-carrier protein]  (cytosol)
   Genes: fabZ or fabA

Genes: estP, tesB, fabZ, fabA

Subsystem: Biosynthesis of unsaturated fatty acids